Target: CHT
Class: transporter
Family: Choline transporter
Genes: human SLC5A7; mouse Slc5a7; rat Slc5a7

Ligands:
- hemicholinium-3 (inhibitor, inhibition, selective; pKi 7.0-8.0; human; PMID 12675135)
- [3H]hemicholinium-3 (non-selective; pKd 8.2-8.4; human)